Efhc2 (MGI:MGI:1921655)
Organism: Mus musculus
Type: Gene Ontology causal activity model

Annotated activities:
- Efhc2 acts causally upstream of or within cellular response to leukemia inhibitory factor [PMID 20439489]